Organism: Homo sapiens

Regulation collected from pathway and interaction resources:
1. TP53 (Cellular tumor antigen p53) activates [this gene product] [SPIKE, Wang; PMID 18431400]
2. Signalling regulators without a cited paper, each activates [this gene product]: TP63 [Wang]
3. TP53 (Cellular tumor antigen p53) activates (majority of sources) or inhibits [this gene product] [DoRothEA-reviews, ExTRI, GEREDB, KEGG, RegNetwork, SIGNOR, TFactS, TRED, TRRUST, DoRothEA confidence A; PMID 10733530, 14707288, 15856024, 17344317, 20019240, 21451571]
4. TP63 (Tumor protein 63) induces transcription of [this gene product] [ARACNe-GTEx, ExTRI, Pavlidis2021, ReMap, SIGNOR, DoRothEA confidence C; PMID 15797384, 15970683, 21965674]
5. ETS1 (Protein C-ets-1) induces transcription of [this gene product] [ExTRI, NTNU.Curated; PMID 12145208]
6. SATB2 (DNA-binding protein SATB2) represses transcription of [this gene product] [Pavlidis2021; PMID 21965674]
7. hsa-miR-125b targets the mRNA of [this gene product] [miRecords; PMID 18056640]
8. Small molecules without a cited paper, each acts on [this gene product]: 3385, 41867 [CancerDrugsDB]

Intercellular roles and location: intracellular, plasma membrane, transmembrane

Target: PERP
Identifier: Q96FX8
Protein name: p53 apoptosis effector related to PMP-22